The ECS(SPSB3) complex mediates ubiquitination and degradation of CGAS in the nucleus during mitotic interphase (Human).
Organism: Homo sapiens
Type: Gene Ontology causal activity model
Gene products: CGAS, CUL5, IRF3, RNF7, SPSB3, STING1, TBK1

Steps, upstream to downstream:
1. signaling adaptor activity, enabled by STING1 [PMID 25636800]
   input: TBK1 [PMID 25636800]; IRF3 [PMID 25636800]
   occurs in: endoplasmic reticulum-Golgi intermediate compartment membrane [PMID 25636800]
   part of: cGAS/STING signaling pathway [PMID 25636800]
   small-molecule activator (+): 2'-3'-cGAMP(2-)
2. ubiquitin ligase complex scaffold activity, enabled by CUL5 [PMID 34518685]
   occurs in: nucleus [PMID 38418882]
   part of: proteasome-mediated ubiquitin-dependent protein catabolic process [PMID 38418882]
   directly positively regulates (+) step 3 (SPSB3 ubiquitin-like ligase-substrate adaptor activity) [PMID 38418882]
3. ubiquitin-like ligase-substrate adaptor activity, enabled by SPSB3 [PMID 38418882]
   input: CGAS [PMID 38418882]
   occurs in: nucleus [PMID 38418882]
   part of: protein K48-linked ubiquitination (part of proteasome-mediated ubiquitin-dependent protein catabolic process (part of negative regulation of cGAS/STING signaling pathway)) [PMID 38418882]
   provides input for step 4 (RNF7 ubiquitin protein ligase activity) [PMID 38418882]
4. ubiquitin protein ligase activity, enabled by RNF7 [PMID 34518685]
   input: CGAS [PMID 38418882]
   occurs in: nucleus [PMID 16874460]
   part of: proteasome-mediated ubiquitin-dependent protein catabolic process [PMID 34518685]
   directly negatively regulates (-) step 5 (CGAS 2',3'-cyclic GMP-AMP synthase activity) [PMID 38418882]
5. 2',3'-cyclic GMP-AMP synthase activity, enabled by CGAS [PMID 32911482, PMID 32912999]
   occurs in: nucleus [PMID 31544964]
   output: 2'-3'-cGAMP(2-) [PMID 38418882]
   part of: cGAS/STING signaling pathway [PMID 32911482, PMID 32912999]